Target: APH1A
Organism: Homo sapiens
Identifier: Q96BI3
Protein name: Gamma-secretase subunit APH-1A

Regulation collected from pathway and interaction resources:
- NCSTN (Nicastrin) activates APH1A [BioGRID, HINT, HPRD, IntAct, SIGNOR, SPIKE, SignaLink3, Wang; PMID 12857757, 12297508, 18201567, 19376115, 26280335, 26623517, 30598546, 30630874, 33373587, 36272978, 37759382, 38349793, 12471034, 14572442, 15189355, 21071413, 23331499]
- HIF1A (Hypoxia-inducible factor 1-alpha) induces transcription of APH1A [GEREDB, TFactS, TFe, DoRothEA confidence A; PMID 16645044]
- YY1 (Transcriptional repressor protein YY1) induces transcription of APH1A [ExTRI, NTNU.Curated, TFactS, TRRUST, DoRothEA confidence A; PMID 21443683]
- Small molecules without a cited paper, each acts on APH1A: 121513889 [CancerDrugsDB]
- NEAT1 acts on APH1A [LncRNADisease, lncrnadb; PMID 21444682, 19188602]
- L1PA16 acts on APH1A [lncrnadb; PMID 19625619]
- MALAT1 acts on APH1A [LncRNADisease; PMID 21444682]
- MER11C acts on APH1A [lncrnadb; PMID 19625619]
- PSF inhibiting RNA acts on APH1A [lncrnadb; PMID 19625619]

Intercellular roles and location: intracellular, transmembrane
NetPath pathways: Notch
SignaLink pathways: Notch